Pathway figure: Testing mTOR pathway active biomarkers in clear cell renal cell carcinoma: preferable methods to be used to stratify patients for more likely response to mTOR inhibitors
Paper: Methods to identify molecular expression of mTOR pathway: a rationale approach to stratify patients affected by clear cell renal cell carcinoma for more likely response to mTOR inhibitors. Claudia Fiorini, et al. Am J Cancer Res. 2014;4(6):907-915. PMC4266722, F1
